1-Phosphatidyl-1D-myo-inositol 3,5-bisphosphate (cpd13384) in ModelSEED biochemistry

formula C11H14O19P3R2, charge -5, mass 547.0; SMILES *C(=O)OC[C@H](COP(=O)([O-])O[C@@H]1[C@H](O)[C@H](OP(=O)([O-])[O-])[C@@H](O)[C@H](OP(=O)([O-])[O-])[C@H]1O)OC(*)=O

Synonyms: 1,2-Diacyl-sn-glycero-3-phospho-(1'-myo-inositol-3',5'-bisphosphate); 1-Phosphatidyl-D-myo-inositol 3,5-bisphosphate, yeast-specific; 2,3-bis(alkanoyloxy)propyl (1S,2R,3R,4S,5S,6R)-2,4,6-trihydroxy-3,5-bis(phosphonatooxy)cyclohexyl phosphate; a 1,2-diacyl-sn-glycero-3-phospho-(1D-myo-inositol-3,5-bisphosphate)

KEGG C11556; ChEBI 57923; BiGG ptd135bp_SC

Formed in:
- ATP + 1-Phosphatidyl-1D-myo-inositol 3-phosphate <=> ADP + H+ + 1-Phosphatidyl-1D-myo-inositol 3,5-bisphosphate (rxn06976, EC 2.7.1.150)
- ATP + 0.01 phosphatidyl-1D-myo-3-inositol, yeast-specific <=> ADP + 0.01 1-Phosphatidyl-1D-myo-inositol 3,5-bisphosphate (rxn13379)
- H2O + Phosphatidylinositol-3,4,5-trisphosphate <=> Phosphate + 1-Phosphatidyl-1D-myo-inositol 3,5-bisphosphate (rxn51539)
Consumed in:
- H2O + 1-Phosphatidyl-1D-myo-inositol 3,5-bisphosphate <=> Phosphate + 1-Phosphatidyl-1D-myo-inositol 3-phosphate (rxn12947)
- H2O + 0.01 1-Phosphatidyl-1D-myo-inositol 3,5-bisphosphate <=> Phosphate + 0.01 phosphatidyl-1D-myo-3-inositol, yeast-specific (rxn13378)
- H2O + 1-Phosphatidyl-1D-myo-inositol 3,5-bisphosphate <=> Phosphate + 1-Phosphatidyl-1D-myo-inositol 5-phosphate (rxn50927)